RHEA:71815: 3,3',5'-triiodo-L-thyronine(out) = 3,3',5'-triiodo-L-thyronine(in)

Left side:
- 3,3',5'-triiodo-L-thyronine [3,3',5'-triiodo-L-thyronine zwitterion] (outside): CHEBI:57261; formula C15H12I3NO4, charge 0; SMILES [NH3+][C@@H](Cc1ccc(Oc2cc(I)c(O)c(I)c2)c(I)c1)C(=O)[O-]
Right side:
- 3,3',5'-triiodo-L-thyronine [3,3',5'-triiodo-L-thyronine zwitterion] (inside): CHEBI:57261; formula C15H12I3NO4, charge 0; SMILES [NH3+][C@@H](Cc1ccc(Oc2cc(I)c(O)c(I)c2)c(I)c1)C(=O)[O-]
Reaction SMILES (left to right): [NH3+][C@@H](CC1=CC(I)=C(OC2=CC(I)=C(O)C(I)=C2)C=C1)C(=O)[O-]>>[NH3+][C@@H](CC1=CC(I)=C(OC2=CC(I)=C(O)C(I)=C2)C=C1)C(=O)[O-]
Status: approved, transport across a membrane, chemically balanced.

Enzymes curated in Swiss-Prot (15 proteins, 5 organisms):
- Danio rerio (Zebrafish) (Brachydanio rerio): slc16a2, Monocarboxylate transporter 8 (G8XYX6; experimental; PMID:31436139)
- Homo sapiens (Human): SLC16A2, Monocarboxylate transporter 8 (P36021; experimental; PMID:16887882, PMID:20628049, PMID:31436139); SLCO1A2, Solute carrier organic anion transporter family member 1A2 (P46721; experimental; PMID:20358049); SLCO4A1, Solute carrier organic anion transporter family member 4A1 (Q96BD0; physiological direction left-to-right; experimental; PMID:11316767); SLCO1C1, Solute carrier organic anion transporter family member 1C1 (Q9NYB5; experimental; PMID:12351693); SLCO1B1, Solute carrier organic anion transporter family member 1B1 (Q9Y6L6; experimental; PMID:10358072)
- Mus musculus (Mouse): Slc16a2, Monocarboxylate transporter 8 (O70324; experimental; PMID:31436139); Slco4a1, Solute carrier organic anion transporter family member 4A1 (Q8K078; physiological direction left-to-right; by similarity); Slco1a5, Solute carrier organic anion transporter family member 1A5 (Q91YY5; by similarity); Slco1c1, Solute carrier organic anion transporter family member 1C1 (Q9ERB5; experimental; PMID:15166123)
- Rattus norvegicus (Rat): Slco1a5, Solute carrier organic anion transporter family member 1A5 (O88397; experimental; PMID:9712861); SLC16A2, Monocarboxylate transporter 8 (Q8K1P8; experimental; PMID:12871948); Slco4a1, Solute carrier organic anion transporter family member 4A1 (Q99N01; physiological direction left-to-right; by similarity); Slco1c1, Solute carrier organic anion transporter family member 1C1 (Q9EPZ7; experimental; PMID:12923172)
- Macaca fascicularis (Crab-eating macaque) (Cynomolgus monkey): SLCO1C1, Solute carrier organic anion transporter family member 1C1 (Q9GMU6; by similarity)

Literature: PMID:20628049, PMID:12871948, PMID:12351693, PMID:31436139
